CMP-3-deoxy-D-manno-octulosonate biosynthesis in Acidithiobacillus ferrooxidans (strain ATCC 23270 / DSM 14882 / CIP 104768 / NCIMB 8455) (Ferrobacillus ferrooxidans (strain ATCC 23270))

Class: Nucleotide-sugar biosynthesis

Sub-pathway: CMP-3-deoxy-D-manno-octulosonate from 3-deoxy-D-manno-octulosonate and CTP
Step 1 of 1: 3-deoxy-manno-octulosonate cytidylyltransferase, gene kdsB (AFE_0491), UniProt B7J514, EC 2.7.7.38
  3-deoxy-alpha-D-manno-oct-2-ulosonate + CTP = CMP-3-deoxy-beta-D-manno-octulosonate + diphosphate [RHEA:23448]
  Location: Cytoplasm
  Evidence for the pathway: by sequence model
